Organism: Mus musculus
Source: miRTarBase
Content: experimentally tested microRNA to target interactions; genes are those of the organism named

Weak evidence from HITS-CLIP聽, PMID 24038734 (2):
- Map4 (microtubule-associated protein 4)
- Plcg2 (phospholipase C, gamma 2)

microRNA: hsa-miR-1224-3p
